Phenylpropanoid biosynthesis in an unnamed organism
Subsystem of iRhto1108C (BioModels MODEL2408140001), a genome-scale metabolic model of an unnamed organism. It holds 5 reactions and 7 genes.
The model assigns no subsystems; reactions are grouped by the KEGG pathway of their KEGG reaction, so a group may be only a fragment of its pathway.

1. 4-coumarate-CoA ligase (4CMCOAL_x), EC 6.2.1.2
   4-Coumarate + ATP + CoA -> AMP + p-coumaroyl-CoA + diphosphate  (peroxisome)
   Genes: rt6434 or rt3465 or PCS60 or rt8267

2. phenacrylate decarboxylase (4-coumarate) (PHACRDC1_c), EC 4.1.1.102
   4-Coumarate + H+ <-> 4-hydroxystyrene + CO2  (cytoplasm)
   Genes: rt4099

3. phenacrylate decarboxylase (caffeate) (PHACRDC2_c), EC 4.1.1.102
   caffeate + H+ <-> 3,4-dihydroxystyrene + CO2  (cytoplasm)
   Genes: rt4099

4. caffeoyl-CoA O-methyltransferase (CFCOAMT_c), EC 2.1.1.104
   S-adenosyl-L-methionine + caffeoyl-CoA -> S-adenosyl-L-homocysteine + feruloyl-CoA + H+  (cytoplasm)
   Genes: rt5076 or rt5077

5. 4-coumarate-CoA ligase (4CMCOAL_c), EC 6.2.1.2
   4-Coumarate + ATP + CoA -> AMP + p-coumaroyl-CoA + diphosphate  (cytoplasm)
   Genes: rt6434 or rt3465 or PCS60 or rt8267

Genes: rt6434, rt3465, PCS60, rt8267, rt4099, rt5076, rt5077